Reaction class: C1c-C1c:N1b+*-*+O1a:C6a+N1b-C6a+N1b
KEGG reaction class RC00712 (atom-type changes at the reaction centre, the different atoms and the matched atoms)

## Substrate-product pairs
  Allantoate / (S)-Ureidoglycolate

## Reactions
  Allantoate + H2O <=> (S)-Ureidoglycolate + Urea (R02422)

## Pathways
  Purine metabolism (rn00230)
  Metabolic pathways (rn01100)
  Microbial metabolism in diverse environments (rn01120)

## Orthologs
  allantoicase [EC:3.5.3.4] (K01477)
